dinoseb
Pimephales promelas, Comparative Toxicogenomics Database, MeSH C018527

Effects on cell and tissue processes:
- dinoseb results in increased glutathione metabolic process, in Tissues (PMID 27750016)
- [dinoseb results in increased glutathione metabolic process] which results in decreased abundance of Glutathione, in Tissues (PMID 27750016)
